Organism: Homo sapiens
Source: TRRUST v2
Content: regulatory links found by sentence-based text mining and checked by hand

Activated targets (5):
- CCND2 (cyclin D2): PMID 9339900
- CDKN1B (cyclin dependent kinase inhibitor 1B): PMID 15064717
- FXR2 (FMR1 autosomal homolog 2): PMID 16886907
- SOX18 (SRY-box transcription factor 18): PMID 18496767
- TPH1 (tryptophan hydroxylase 1): PMID 9645961

Targets, direction not stated (9):
- ABCB1 (ATP binding cassette subfamily B member 1): PMID 18234965
- FAS (Fas cell surface death receptor): PMID 9261184
- FOS (Fos proto-oncogene, AP-1 transcription factor subunit): PMID 23595228
- GFI1B (growth factor independent 1B transcriptional repressor): PMID 19965638
- HBB (hemoglobin subunit beta): PMID 15833715
- HOXB7 (homeobox B7): PMID 12697323
- LPIN1 (lipin 1): PMID 19553673
- SOX3 (SRY-box transcription factor 3): PMID 19799567
- STK11 (serine/threonine kinase 11): PMID 22412893

Transcription factor: NFYB (nuclear transcription factor Y subunit beta)
